Organism: Actinobacillus pleuropneumoniae serovar 7 str. AP76
Source: RegPrecise 3
Regulator type: Transcription factor
Regulation mode: repressor (activator)
Size: 37 genes in 16 operons
Method: comparative genomics reconstruction; positions are relative to the first gene's start codon

Regulated operons:
- hpt. Sites: AGTATTAATTGTCATTATC at -55 (score 4.6); AATTGTCATTATCATTACC at -49 (score 4.4). Genes: hpt (APP7_0722): Hypoxanthine-guanine phosphoribosyltransferase (EC 2.4.2.8).
- ceuA-ceuB-ceuC-ceuD. Sites: ATTATTGCTAATCATTTTC at -50 (score 4.6); GCTAATCATTTTCATTACA at -44 (score 4.4). Genes: ceuA (APP7_0756): ABC-type enterochelin transport system, periplasmic component; ceuB (APP7_0757): ABC-type enterochelin transport system, permease component; ceuC (APP7_0758): ABC-type enterochelin transport system, permease component; ceuD (APP7_0759): ABC-type enterochelin transport system, ATPase component.
- fcuA-fcuA. Sites: GTTATTGATAATGATTTTC at -131 (score 5); GATAATGATTTTCAATAAT at -125 (score 4.9). Genes: fcuA (APP7_0606): Ferrichrome receptor, TonB-dependent; fcuA (APP7_0607): Ferrichrome receptor, TonB-dependent.
- exbB-exbD-tonB. Site: GCAAACCATTTTCATTATA at -63 (score 4.3). Genes: exbB (APP7_0078): Ferric siderophore transport system, biopolymer transport protein ExbB; exbD (APP7_0077): TonB system transport protein ExbD type-2/biopolymer transport protein; tonB (APP7_0076): Ferric siderophore transport system, periplasmic binding protein TonB.
- hex. Site: AAAATTGAGAATTATTTTC at -64 (score 4.7). Genes: hex (APP7_1152): Beta-hexosaminidase (EC 3.2.1.52).
- pbg-hemX-hemX-hemY. Site: TATAATAATTATCATAAAT at -123 (score 4.7). Genes: pbg (APP7_1067): Porphobilinogen deaminase (EC 2.5.1.61); hemX (APP7_1066): Uroporphyrinogen III synthase HEM4; hemX (APP7_1065): HemX protein; hemY (APP7_1064): HemY protein.
- irp. Site: ATTAACCATAATTATTTTA at -31 (score 4.4). Genes: irp (APP7_0978): iron-regulated outer membrane protein/TonB-dependent receptor.
- ssb. Site: AAAAATGTTTTTTATTATC at -132 (score 4.6). Genes: ssb (APP7_0845): Single-stranded DNA-binding protein.
- APP7_2040-hpuB-hpuB-hpuB. Sites: GGTAAGAAAAATAATTCTC at -118 (score 4.1); AAAAATAATTCTCATTTAT at -112 (score 4.7); GTTTATAATTGTAATTATT at -71 (score 4.1); TATAATTGTAATTATTTGT at -68 (score 4.3). Genes: APP7_2040: hypothetical protein; hpuB (APP7_2041): Hemoglobin-haptoglobin utilization protein B; hpuB (APP7_2042): Hemoglobin-haptoglobin utilization protein B; hpuB (APP7_2043): Hemoglobin-haptoglobin utilization protein B.
- sitA-sitB. Site: GAGATTTATTCTCAATTTC at -54 (score 4.4). Genes: sitA (APP7_0274): Manganese ABC transporter, periplasmic-binding protein SitA; sitB (APP7_0273): Manganese ABC transporter, ATP-binding protein SitB.
- hugZ-hgp. Sites: ATAATTAATAATCGTTTTT at -68 (score 4.3); AATAATCGTTTTTATTATC at -62 (score 4.8). Genes: hugZ (APP7_1104): Putative heme iron utilization protein; hgp (APP7_1103): Probable hemoglobin and hemoglobin-haptoglobin-binding protein, TonB-dependent receptor.
- COG2822-COG2387-ftr1. Sites: TGTTTTGATAATGATTATT at -65 (score 4.3); GATAATGATTATTAATAAG at -59 (score 4.7). Genes: COG2822 (APP7_0708): Predicted periplasmic lipoprotein involved in iron transport; COG2387 (APP7_0709): Predicted iron-dependent peroxidase; ftr1 (APP7_0710): High-affinity Fe2+/Pb2+ permease.
- fhuC-fhuD-Asuc_1018-fhuA. Site: TTAAATGCTAATAATTTTT at -56 (score 4.1). Genes: fhuC (APP7_2100): Ferrichrome ABC transport system, ATP-binding protein; fhuD (APP7_2101): Ferrichrome ABC transport system, periplasmic component; Asuc_1018 (APP7_2102): Ferrichrome ABC transport system, permease protein; fhuA (APP7_2103): Ferrichrome-iron receptor, TonB-dependent.
- tyrS. Sites: TCAAATGATAAAGATTCTC at -240 (score 4.1); GATAAAGATTCTCATTTGT at -234 (score 4.5); GAGAATTATTATCATTAAC at -183 (score 5.2). Genes: tyrS (APP7_1484): Tyrosyl-tRNA synthetase (EC 6.1.1.1).
- nrdB-nrdA. Site: ATATTTGATTATAATTAAT at -202 (score 4.1). Genes: nrdB (APP7_0149): Ribonucleotide reductase of class Ia (aerobic), beta subunit (EC 1.17.4.1); nrdA (APP7_0150): Ribonucleotide reductase of class Ia (aerobic), alpha subunit (EC 1.17.4.1).
- hutW-COG0702. Sites: ATTGATAAGAATCAATATC at -76 (score 4.2); AAGAATCAATATCATTTAC at -70 (score 4.7). Genes: hutW (APP7_1583): Radical SAM family protein HutW, similar to coproporphyrinogen III oxidase, oxygen-independent, associated with heme uptake / Putative heme iron utilization protein # hutX; COG0702 (APP7_1582): hypothetical protein.

Regulon: Fur regulon
Biological process: Iron homeostasis
Effector: Iron ion, (Fe2+)
Regulator family: FUR
Regulator locus tag: APP7_1269
Regulog: Fur - Pasteurellales
